Reaction: NAD+ + H2O + 4-Hydroxybenzaldehyde <-> NADH + H+ + 4-Hydroxybenzoate (SABIO-RK)

Pseudomonas putida: 4-hydroxybenzaldehyde dehydrogenase (NADP+) (EC 1.2.1.96), pchA (Q59702). Source: The catabolism of 2,4-xylenol and p-cresol share the enzymes for the oxidation of para-methyl group in Pseudomonas putida NCIMB 9866 (PMID 23736872).
  NAD+ + H2O + 4-Hydroxybenzaldehyde => 4-Hydroxybenzoate + NADH + H+; rate law Michaelis-Menten; recombinant; pH 8, 30 °C; concentration(NAD+) 0.0001 M, Km(4-Hydroxybenzaldehyde) 1.311e-05 ± 1.78e-06 M, concentration(4-Hydroxybenzaldehyde) 2e-06 to 8e-05 M, kcat 0.001667 ± 0 s^-1, concentration(unknown compound) 0.104 mg/ml, kcat/Km(4-Hydroxybenzaldehyde) 126.7 ± 1852 M^-1 s^-1